# Doxylamine H1 Antihistamine Smooth Muscle Relaxation Action Pathway (SMP0126730)

Organism: Homo sapiens
Category: Metabolite Pathway / Drug Action

## Summary
Doxylamine is an ethanolamine class H1 antihistamine used to treat insomnia and allergy symptoms such as hay fever and hives. It is also used with pyridoxine in the treatment of nausea and vomiting in pregnancy. H1-antihistamines interfere with the agonist action of histamine at the H1 receptor and are administered to attenuate inflammatory process in order to treat conditions such as allergic rhinitis, allergic conjunctivitis, and urticaria. H1-antihistamines act on H1 receptors in T-cells to inhibit the immune response, in blood vessels to constrict dilated blood vessels, and in smooth muscles of lungs and intestines to relax those muscles. Allergies causes blood vessel dilation which causes swelling (edema) and fluid leakage. Doxylamine also inhibits the H1 histamine receptor on bronchiole smooth muscle myocytes. This normally activates the Gq signalling cascade which activates phospholipase C which catalyzes the production of Inositol 1,4,5-trisphosphate (IP3) and Diacylglycerol (DAG). Because of the inhibition, IP3 doesn't activate the release of calcium from the sarcoplasmic reticulum, and DAG doesn't activate the release of calcium into the cytosol of the endothelial cell. This causes a low concentration of calcium in the cytosol, and it, therefore, cannot bind to calmodulin.Calcium bound calmodulin is required for the activation of myosin light chain kinase. This prevents the phosphorylation of myosin light chain 3, causing an accumulation of myosin light chain 3. This causes muscle relaxation, opening up the bronchioles in the lungs, making breathing easier.

## Proteins
Protein kinase C alpha type (PRKCA, P17252); Myosin light chain kinase, smooth muscle (MYLK, Q15746); Histamine H1 receptor (HRH1, P35367); Voltage-dependent P/Q-type calcium channel subunit alpha-1A (CACNA1A, O00555); Voltage-dependent L-type calcium channel subunit beta-1 (CACNB1, Q02641); Voltage-dependent calcium channel subunit alpha-2/delta-2 (CACNA2D2, Q9NY47); Inositol 1,4,5-trisphosphate receptor type 1 (ITPR1, Q14643); Myosin light chain 3 (MYL3, P08590); Calmodulin-1 (CALM1, P0DP23); Phospholipase; Calmodulin; Kinase

## Genes in the diagram
GNAQ, PLCB1, PPP1CB

## Compounds and other labels in the diagram
Calcium; diacylglycerol; Doxylamine; Histamine; Inhibition; Inositol 1,4,5-trisphosphate; Magnesium; Manganese; Phosphatidylinositol 4,5-bisphosphate; Protein

## References
PMID 29126136, PMID 17139284, PMID 17016423, PMID 6387510, PMID 6385987, PMID 7925473, PMID 12508121, PMID 3417683, PMID 3357795, PMID 2789520, PMID 11118617, PMID 10760467, PMID 9628581, PMID 10198165, PMID 8575746, PMID 9160829